Paper: Recent advances in brassinosteroid biosynthetic pathway: insight into novel brassinosteroid shortcut pathway. Toshiyuki Ohnishi. J Pestic Sci. 2018 Aug 20;43(3):159-167. PMC6140664, F5
Pathway figure: Recent advances in brassinosteroid biosynthetic pathway: insight into novel brassinosteroid shortcut pathway
